Relations of Homo sapiens SERPINH1 in Comparative Toxicogenomics Database, through Pathway Commons
This database curates links between chemicals and genes. Its gene-to-gene pairs are inferred by rule, often only because both genes are linked to the same chemical, so the cited papers may not show a direct effect.

SERPINH1 has its expression controlled by FGF2 [PMID 37664457]; HIF1A [PMID 11739637]; NOG [PMID 27188386]; RGS2 [PMID 34170685].
SERPINH1 is affected by 17beta-estradiol [PMID 20106945, 32145629]; 2,4-dibromophenyl 2,4,6-tribromophenyl ether [PMID 31675489]; 2-amino-14,16-dimethyloctadecan-3-ol [PMID 32044396]; 4,4'-sulfonyldiphenol [PMID 34186270]; Arsenic [PMID 25304211]; Arsenic Trioxide [PMID 27829220]; Bisphenol B [PMID 34186270]; Chitosamine [PMID 16380481]; Copper [PMID 20971185]; Glucosamine [PMID 16380481]; N-acetyl-L-cysteine [PMID 13679210]; Nicotine [PMID 16949557]; Resveratrol [PMID 23815229, 24802182]; SB 203580 [PMID 13679210]; Silver [PMID 26014281, 28959546]; Zinc deficiency [PMID 15984569, 18593933]; acrylamide [PMID 32763439]; aflatoxin B1 [PMID 27153756]; all-trans-retinoic acid [PMID 33167477]; aluminium oxide [PMID 19464052]; atrazine [PMID 22378314]; benzo[a]pyrene [PMID 27901495]; bisphenol A [PMID 25181051, 32145629, 33670352, 34186270, 35192832, 37567409]; bisphenol F [PMID 34186270]; cadmium atom [PMID 12890491, 21120746].
SERPINH1 is affected by chloropicrin [PMID 26352163]; cisplatin [PMID 27594783]; cobalt dichloride [PMID 13679210, 17553155, 19376846]; copper(II) sulfate [PMID 19549813]; cyclosporin A [PMID 20106945, 25562108, 27989131]; cytarabine [PMID 21198554]; dioxygen [PMID 11739637, 13679210]; dorsomorphin [PMID 27188386]; doxorubicin [PMID 17680992, 29803840, 30261314]; ivermectin [PMID 32959892]; methotrexate [PMID 17400583]; methyl methanesulfonate [PMID 23649840]; naphthoquinone [PMID 23811387]; nickel atom [PMID 24768652, 25583101]; nickel sulfate [PMID 22714537]; oxaliplatin [PMID 16510598]; paracetamol [PMID 21420995, 34724096]; potassium dichromate [PMID 18332044]; reactive oxygen species [PMID 13679210]; ribonucleotide; sodium arsenite [PMID 12377979, 37682722]; tert-butyl hydroperoxide [PMID 12766906]; tetrachloromethane [PMID 11481614, 15728706, 16420518, 16815347, 18207697, 27042213 and 2 more]; thapsigargin [PMID 22378314]; thimerosal [PMID 16870260].
SERPINH1 is affected by titanium dioxide [PMID 30910687]; trichostatin A [PMID 28542535]; tunicamycin [PMID 22378314]; valproic acid [PMID 17292431, 17963808, 23179753, 25192806, 25979313, 26272509 and 3 more]; wortmannin [PMID 13679210]; zoledronic acid [PMID 20977926, 24714768].